LINC00174 (Homo sapiens): relations recorded in Comparative Toxicogenomics Database
Pathway Commons computed the links between genes from records about chemicals. Many just mean that two genes share a chemical or a treatment in the cited papers.

LINC00174 has its expression controlled by INS [PMID 28628672].
LINC00174 is affected by 3-isobutyl-1-methyl-7H-xanthine [PMID 28628672]; Lactic Acid [PMID 30851411]; N,N-diethyl-m-toluamide [PMID 28991164]; S-(1,2-dichlorovinyl)-L-cysteine [PMID 35811015]; aflatoxin B1 [PMID 21641981]; aristolochic acid A [PMID 33212167]; benzo[a]pyrene [PMID 27901495]; bisphenol A [PMID 28628672, 36232920]; butanal [PMID 26079696]; dexamethasone [PMID 28628672]; dicrotophos [PMID 28302478]; fipronil [PMID 28991164]; gold molecular entity [PMID 34973136]; indometacin [PMID 28628672]; sodium arsenite [PMID 34032870]; thapsigargin [PMID 22378314]; titanium dioxide [PMID 34973136]; tunicamycin [PMID 22378314]; valproic acid [PMID 29154799].